Data on one enzyme class from the literature (BRENDA) (part 1 of 2)

Natural substrates and products:
- the enzyme is absolutely stereoselective, since no activity is detected on D-aspartate. The enzyme shows no activity with L-phenylalanine, L-glutamate, glycine, L-proline, and L-alanine; Sulfurisphaera tokodaii [Bifulco 2013]
- the enzyme oxidizes L-aspartate both under aerobic and anaerobic conditions using oxygen as well as fumarate as electron acceptor. No activity with 3-hydroxy-threo-L-aspartate; Escherichia coli [Tedeschi 2010]
- L-asparagine + H2O + O2 -> 4-amino-2,4-dioxobutanoate + NH3 + H2O2; Sulfurisphaera tokodaii [Bifulco 2013]
- L-asparagine + H2O + O2 -> 4-amino-2,4-dioxobutanoate + NH3 + H2O2 (low activity); Pseudomonas putida [Leese 2013]
- L-aspartate + fumarate -> iminosuccinate + succinate; Escherichia coli [Tedeschi 2010]
- L-aspartate + H2O + fumarate -> oxaloacetate + NH3 + succinate; Arabidopsis thaliana [Hao 2018]
- L-aspartate + H2O + fumarate -> oxaloacetate + NH3 + succinate (it is very likely, that fumarate and not O2 is the physiological electron acceptor in vivo); Escherichia coli [Messner 2002]
- L-aspartate + H2O + O2 -> oxaloacetate + NH3 + H2O2 (best substrate); Pseudomonas putida [Leese 2013]
- L-aspartate + H2O + O2 -> oxaloacetate + NH3 + H2O2 (first enzyme of quinolinate synthetase system); Escherichia coli [Seifert 1990, Flachmann 1988, Nasu 1982]
- L-aspartate + H2O + O2 -> oxaloacetate + NH3 + H2O2 (the enzyme oxidizes L-aspartate to iminosuccinate, which is then non-enzymatically hydrolyzed to oxaloacetate); Sulfurisphaera tokodaii [Bifulco 2013]
- L-aspartate + O2 -> alpha-iminosuccinate + H2O2; Arabidopsis thaliana [Macho 2012]
- L-aspartate + O2 -> iminosuccinate + H2O2; Escherichia coli, Sulfurisphaera tokodaii, Thermococcus litoralis, Thermococcus litoralis DSM 5473 [Tedeschi 2010, D'Arrigo 2015, Armenia 2017, Washio 2018]
- L-aspartate + O2 -> iminosuccinate + H2O2 (the first enzyme in the de novo synthesis of NAD+ in bacteria); Escherichia coli, Escherichia coli K12 [BRENDA reference 764137]
- L-aspartate + O2; comment, then products: first enzyme of the de novo biosynthetic pathway of NAD+ in plants iminosuccinate + H2O2; Arabidopsis thaliana [Hao 2018]
- L-glutamate + H2O + O2 -> 2-oxopentanedioate + NH3 + H2O2 (low activity); Pseudomonas putida [Leese 2013]

Substrates and products:
- the enzyme does not show activity on L-phenylalanine (50100 mM), L-glutamate (50100 mM), glycine (50100 mM), L-proline (50100 mM) and L-alanine (50100 mM); Sulfurisphaera tokodaii [Bifulco 2013]
- the enzyme oxidizes L-aspartate both under aerobic and anaerobic conditions using oxygen as well as fumarate as electron acceptor. Catalytic role of the active site residue E121, substrate specificity of wild-type and mutant enzymes, molecular docking studies, role of R290, overview. E121 interacts favourably with the charged amino group of the substrate and different ligands might assume different orientations in the active site of the enzyme, binding modes for L-aspartate, overview; Escherichia coli [Tedeschi 2010]
- 3-hydroxy-erythro-L-aspartate + O2 -> 2-amino-3-hydroxy-2-butenedioic acid + H2O2; Escherichia coli [Tedeschi 2010]
- DL-aspartate + O2 -> iminosuccinate + H2O2; Sulfurisphaera tokodaii [D'Arrigo 2015]
- L-asparagine + O2 -> 4-amino-2-imino-4-oxobutanoate + H2O2 (Vmax/Km is 63fold lower compared to L-aspartate); Sulfurisphaera tokodaii [Bifulco 2013]
- L-aspartate + fumarate -> iminoaspartate + succinate; Bacillus subtilis [Marinoni 2008]
- L-aspartate + H2O + fumarate -> oxaloacetate + NH3 + succinate; Escherichia coli, Arabidopsis thaliana [Messner 2002, Hao 2018]
- L-aspartate + H2O + fumarate -> oxaloacetate + NH3 + succinate (can use either molecular oxygen or fumarate to reoxidize the reduced enzyme); Escherichia coli, Escherichia coli K12 [BRENDA reference 764137]
- L-aspartate + H2O + O2 -> oxaloacetate + NH3 + H2O2; Escherichia coli, Gossypium hirsutum, Arabidopsis thaliana, Sulfurisphaera tokodaii [Seifert 1990, Hosokawa 1983, Wilder 1984, Nasu 1982, Bossi 2002, Mortarino 1996, Katoh 2006, Sakuraba 2008]
- L-aspartate + H2O + O2 -> oxaloacetate + NH3 + H2O2 (2,6-dichlorophenol-indophenol, ferricyanide and fumarate can be electron acceptor); Pyrococcus horikoshii, Pyrococcus horikoshii OT-3 [Sakuraba 2002]
- L-aspartate + H2O + O2 -> oxaloacetate + NH3 + H2O2 (fumarate or succinate can be electron acceptor instead of O2); Escherichia coli [Tedeschi 1996, Tedeschi 2001]
- L-aspartate + H2O + O2 -> oxaloacetate + NH3 + H2O2 (oxidation is accelerated in the presence of 0.5 mM fumarate, fumarate appears to be the preferred electron acceptor since its presence inhibits oxygen reduction by 90%); Escherichia coli [Messner 2002]
- L-aspartate + H2O + O2 -> oxaloacetate + NH3 + H2O2 (specific for L-aspartate); Escherichia coli [Flachmann 1988]
- L-aspartate + O2 -> iminoaspartate + H2O2; Bacillus subtilis [Marinoni 2008]
- L-aspartate + O2 -> iminosuccinate + H2O2; Sulfurisphaera tokodaii, Arabidopsis thaliana [Zhu 2021, Hao 2018]
- L-aspartate + O2 -> iminosuccinate + H2O2 (can use either molecular oxygen or fumarate to reoxidize the reduced enzyme. The chemistry is similar to that of typical amino acid oxidases in which the transfer of the hydride from C2 of L-aspartate to FAD is rate-limiting and occurs in a concerted manner with respect to deprotonation of the alpha-amine); Escherichia coli, Escherichia coli K12 [BRENDA reference 764137]
- L-aspartate + O2 -> iminosuccinate + H2O2 (highly specific for L-aspartate and does not act on other natural amino acids); Thermococcus litoralis, Thermococcus litoralis DSM 5473 [Washio 2018]
- L-aspartate + O2 -> iminosuccinate + H2O2 (the enzyme is absolutely stereoselective, since no activity is detected on D-aspartate); Sulfurisphaera tokodaii [Bifulco 2013]
- L-aspartate + O2 first enzyme of the de novo biosynthetic pathway of NAD+ in plants; products: iminosuccinate + H2O2; Arabidopsis thaliana [Hao 2018]
- N-acetyl-L-aspartate + O2 -> ? + H2O2; Escherichia coli [Tedeschi 2010]
- N-formyl-L-aspartate + O2 -> ? + H2O2; Escherichia coli [Tedeschi 2010]

Cofactors:
- FAD; Escherichia coli, Sulfurisphaera tokodaii, Bacillus subtilis, Pseudomonas putida, Arabidopsis thaliana [Tedeschi 2001, Bossi 2002, Messner 2002, Sakuraba 2008, Marinoni 2008, Leese 2013, Macho 2012, D'Arrigo 2015, Armenia 2017, Hao 2018]
- FAD (1 mol of FAD covalently bound per mol of enzyme); Escherichia coli [Seifert 1990, Tedeschi 1996, Mortarino 1996]
- FAD (E121 belongs to a polypeptide stretch, residues 119-127, involved in the interdomain contact between the FAD and the capping domains and is hydrogen bound to G51, itself belonging to a loop of residues 49-57 playing a key role in coenzyme binding); Escherichia coli [Tedeschi 2010]
- FAD (FAD-containing flavoprotein, tight binding of the FAD cofactor); Sulfurisphaera tokodaii [Bifulco 2013]
- FAD (FAD-dependent enzyme); Escherichia coli [BRENDA reference 764137]
- FAD (contains 1 FAD per protein monomer); Sulfurisphaera tokodaii [Bifulco 2013]
- FAD (flavoprotein); Escherichia coli [Seifert 1990, Nasu 1982]
- FAD (the enzyme utilized fumaric acid, 2,6-dichlorophenolindophenol, and ferricyanide in addition to FAD as a cofactor under anaerobic conditions); Thermococcus litoralis [Washio 2018]

Activators (+):
- 2-oxoglutarate; Gossypium hirsutum [Wilder 1984]
- L-aspartate (substrate activation above 1.0 mM); Escherichia coli [Nasu 1982]

Inhibitors (-):
- D-Aspartate; Escherichia coli [Tedeschi 2010]
- D-Aspartate (weak inhibition; weak inhibition); Sulfurisphaera tokodaii [Bifulco 2013]
- iodoacetate; Escherichia coli [Seifert 1990]
- L-asparagine; Pseudomonas putida [Leese 2013]
- L-aspartate (substrate inactivation); Escherichia coli [Seifert 1990]
- meso-tartrate; Escherichia coli [Seifert 1990]
- NAD+ (50% at 1 mM); Gossypium hirsutum [Hosokawa 1983]
- NAD+ (competitive to FAD); Escherichia coli [Seifert 1990, Nasu 1982]
- NADH inhibits the enzyme at physiological concentrations by competing with the flavin for binding to the apoprotein; Arabidopsis thaliana [Hao 2018]
- NADP+ inhibits the enzyme at physiological concentrations by competing with the flavin for binding to the apoprotein; Arabidopsis thaliana [Hao 2018]
- oxaloacetate (weak inhibition; weak inhibition); Sulfurisphaera tokodaii [Bifulco 2013]
- Tetranitromethane; Escherichia coli [Seifert 1990]
- Urea; Escherichia coli [Seifert 1990]

KM:
- 0.038 mM for L-aspartate (pH 8.0, 25°C, recombinant mutant E121A); Escherichia coli [Tedeschi 2010]
- 0.048 mM for L-aspartate (pH 8.0, 25°C, recombinant wild-type enzyme); Escherichia coli [Tedeschi 2010]
- 0.33 mM for O2 (pH 8, 37°C); Sulfurisphaera tokodaii [Bifulco 2013]
- 0.5 mM for L-aspartate (at aspartate concentration 1-20 mM); Escherichia coli [Seifert 1990]
- 0.61 mM for L-aspartate (pH 8.0, 25°C, recombinant mutant E121Q); Escherichia coli [Tedeschi 2010]
- 0.66 mM for L-aspartate; Gossypium hirsutum [Hosokawa 1983]
- 1 mM for L-aspartate (using O2 as electron acceptor); Bacillus subtilis [Marinoni 2008]
- 1.3 mM for L-aspartate (apparent value, at pH 8.0 and 37°C); Sulfurisphaera tokodaii [Bifulco 2013]
- 1.3 mM for L-aspartate (recombinant enzyme, at 37°C); Sulfurisphaera tokodaii [Sakuraba 2008]
- 1.43 mM for fumarate; Bacillus subtilis [Marinoni 2008]
- 10.2 mM for L-aspartate (pH 7.0, 60°C); Thermococcus litoralis [Washio 2018]
- 13.3 mM for L-aspartate (pH 8, 37°C); Sulfurisphaera tokodaii [Bifulco 2013]
- 14.25 mM for L-aspartate (mutant enzyme S389A, at pH 7.5, temperature not specified in the publication); Pseudomonas putida [Leese 2013]
- 14.4 mM for L-aspartate (pH 7.0, 50°C); Thermococcus litoralis [Washio 2018]
- 17 mM for N-acetyl-L-aspartate (pH 8.0, 25°C, recombinant wild-type enzyme); Escherichia coli [Tedeschi 2010]
- 17.5 mM for N-formyl-L-aspartate (pH 8.0, 25°C, recombinant mutant E121A); Escherichia coli [Tedeschi 2010]
- 18.1 mM for L-asparagine (apparent value, at pH 8.0 and 37°C); Sulfurisphaera tokodaii [Bifulco 2013]
- 2.26 mM for L-aspartate (wild type enzyme, at pH 7.5, temperature not specified in the publication); Pseudomonas putida [Leese 2013]
- 2.9 mM for L-aspartate (pH 8.0, 25°C, recombinant mutant E121K); Escherichia coli [Tedeschi 2010]
- 21.1 mM for L-aspartate (pH 7.0, 37°C); Thermococcus litoralis [Washio 2018]
- 26.11 mM for L-aspartate (mutant enzyme R290A, at pH 7.5, temperature not specified in the publication); Pseudomonas putida [Leese 2013]
- 26.8 mM for L-aspartate (pH 8.0, 25°C, recombinant mutant E121D); Escherichia coli [Tedeschi 2010]
- 3.2 mM for N-acetyl-L-aspartate (pH 8.0, 25°C, recombinant mutant E121A); Escherichia coli [Tedeschi 2010]
- 3.7 mM for N-formyl-L-aspartate (pH 8.0, 25°C, recombinant wild-type enzyme); Escherichia coli [Tedeschi 2010]
- 4.1 mM for L-aspartate (at L-aspartate concentration 0.2-1 mM); Escherichia coli [Seifert 1990]
- 4.7 mM for 3-hydroxy-erythro-L-aspartate (pH 8.0, 25°C, recombinant wild-type enzyme); Escherichia coli [Tedeschi 2010]
- 63.27 mM for L-aspartate (mutant enzyme Q242A, at pH 7.5, temperature not specified in the publication); Pseudomonas putida [Leese 2013]
- 7.5 mM for L-aspartate (pH 7.0, 70°C); Thermococcus litoralis [Washio 2018]
- 75.44 mM for L-aspartate (mutant enzyme H244A, at pH 7.5, temperature not specified in the publication); Pseudomonas putida [Leese 2013]

kcat:
- 0.0013 s-1 for N-formyl-L-aspartate (pH 8.0, 25°C, recombinant mutant E121A); Escherichia coli [Tedeschi 2010]
- 0.0035 s-1 for N-acetyl-L-aspartate (pH 8.0, 25°C, recombinant wild-type enzyme); Escherichia coli [Tedeschi 2010]
- 0.0055 s-1 for N-acetyl-L-aspartate (pH 8.0, 25°C, recombinant mutant E121A); Escherichia coli [Tedeschi 2010]
- 0.0077 s-1 for N-formyl-L-aspartate (pH 8.0, 25°C, recombinant wild-type enzyme); Escherichia coli [Tedeschi 2010]
- 0.0333 s-1 for L-aspartate; Escherichia coli [Seifert 1990]
- 0.173 s-1 for 3-hydroxy-erythro-L-aspartate (pH 8.0, 25°C, recombinant wild-type enzyme); Escherichia coli [Tedeschi 2010]
- 0.173 s-1 for L-aspartate (pH 8.0, 25°C, recombinant mutant E121A); Escherichia coli [Tedeschi 2010]
- 0.18 s-1 for L-aspartate (using O2 as electron acceptor); Bacillus subtilis [Marinoni 2008]
- 0.202 s-1 for L-aspartate (pH 8.0, 25°C, recombinant mutant E121Q); Escherichia coli [Tedeschi 2010]
- 0.215 s-1 for L-aspartate (pH 8.0, 25°C, recombinant mutant E121D); Escherichia coli [Tedeschi 2010]
- 0.223 s-1 for L-aspartate (pH 8.0, 25°C, recombinant mutant E121K); Escherichia coli [Tedeschi 2010]
- 0.23 s-1 for L-aspartate (mutant enzyme R290A, at pH 7.5, temperature not specified in the publication); Pseudomonas putida [Leese 2013]
- 0.267 s-1 for L-aspartate (pH 8.0, 25°C, recombinant wild-type enzyme); Escherichia coli [Tedeschi 2010]
- 0.5 s-1 for fumarate; Bacillus subtilis [Marinoni 2008]
- 0.7 s-1 for L-aspartate (pH 7.0, 37°C); Thermococcus litoralis [Washio 2018]
- 1.05 s-1 for L-aspartate (apparent value, at pH 8.0 and 37°C); Sulfurisphaera tokodaii [Bifulco 2013]
- 1.05 s-1 for L-aspartate (pH 8, 37°C); Sulfurisphaera tokodaii [Bifulco 2013]
- 1.61 s-1 for L-aspartate (pH 7.0, 50°C); Thermococcus litoralis [Washio 2018]
- 10.6 s-1 for L-aspartate (wild type enzyme, at pH 7.5, temperature not specified in the publication); Pseudomonas putida [Leese 2013]
- 2.28 s-1 for L-aspartate (mutant enzyme Q242A, at pH 7.5, temperature not specified in the publication); Pseudomonas putida [Leese 2013]
- 2.53 s-1 for L-aspartate (pH 7.0, 60°C); Thermococcus litoralis [Washio 2018]
- 2.6 s-1 for L-aspartate (oxygen electron acceptor); Escherichia coli [Tedeschi 1996]
- 23.69 s-1 for L-aspartate (mutant enzyme H244A, at pH 7.5, temperature not specified in the publication); Pseudomonas putida [Leese 2013]
- 4.26 s-1 for L-aspartate (pH 7.0, 70°C); Thermococcus litoralis [Washio 2018]
- 5.55 s-1 for L-aspartate (fumarate electron acceptor); Escherichia coli [Tedeschi 1996]
- 7.83 s-1 for L-aspartate (mutant enzyme S389A, at pH 7.5, temperature not specified in the publication); Pseudomonas putida [Leese 2013]

kcat/KM:
- 0.00007 mM-1 s-1 for N-formyl-L-aspartate (pH 8.0, 25°C, recombinant mutant E121A); Escherichia coli [Tedeschi 2010]
- 0.00021 mM-1 s-1 for N-acetyl-L-aspartate (pH 8.0, 25°C, recombinant wild-type enzyme); Escherichia coli [Tedeschi 2010]
- 0.0017 mM-1 s-1 for N-acetyl-L-aspartate (pH 8.0, 25°C, recombinant mutant E121A); Escherichia coli [Tedeschi 2010]
- 0.00208 mM-1 s-1 for N-formyl-L-aspartate (pH 8.0, 25°C, recombinant wild-type enzyme); Escherichia coli [Tedeschi 2010]
- 0.008 mM-1 s-1 for L-aspartate (pH 8.0, 25°C, recombinant mutant E121D); Escherichia coli [Tedeschi 2010]
- 0.00884 mM-1 s-1 for L-aspartate (mutant enzyme R290A, at pH 7.5, temperature not specified in the publication); Pseudomonas putida [Leese 2013]
- 0.03 mM-1 s-1 for L-aspartate (pH 7.0, 37°C); Thermococcus litoralis [Washio 2018]
- 0.036 mM-1 s-1 for L-aspartate (mutant enzyme Q242A, at pH 7.5, temperature not specified in the publication); Pseudomonas putida [Leese 2013]
- 0.0368 mM-1 s-1 for 3-hydroxy-erythro-L-aspartate (pH 8.0, 25°C, recombinant wild-type enzyme); Escherichia coli [Tedeschi 2010]
- 0.077 mM-1 s-1 for L-aspartate (pH 8.0, 25°C, recombinant mutant E121K); Escherichia coli [Tedeschi 2010]
- 0.11 mM-1 s-1 for L-aspartate (pH 7.0, 50°C); Thermococcus litoralis [Washio 2018]
- 0.18 mM-1 s-1 for L-aspartate (using O2 as electron acceptor); Bacillus subtilis [Marinoni 2008]
- 0.25 mM-1 s-1 for L-aspartate (pH 7.0, 60°C); Thermococcus litoralis [Washio 2018]
- 0.314 mM-1 s-1 for L-aspartate (mutant enzyme H244A, at pH 7.5, temperature not specified in the publication); Pseudomonas putida [Leese 2013]
- 0.331 mM-1 s-1 for L-aspartate (pH 8.0, 25°C, recombinant mutant E121Q); Escherichia coli [Tedeschi 2010]
- 0.35 mM-1 s-1 for fumarate; Bacillus subtilis [Marinoni 2008]
- 0.549 mM-1 s-1 for L-aspartate (mutant enzyme S389A, at pH 7.5, temperature not specified in the publication); Pseudomonas putida [Leese 2013]
- 0.57 mM-1 s-1 for L-aspartate (pH 7.0, 70°C); Thermococcus litoralis [Washio 2018]
- 4.55 mM-1 s-1 for L-aspartate (pH 8.0, 25°C, recombinant mutant E121A); Escherichia coli [Tedeschi 2010]
- 4.69 mM-1 s-1 for L-aspartate (wild type enzyme, at pH 7.5, temperature not specified in the publication); Pseudomonas putida [Leese 2013]
- 5.56 mM-1 s-1 for L-aspartate (pH 8.0, 25°C, recombinant wild-type enzyme); Escherichia coli [Tedeschi 2010]

Specific activity:
- the specific activity of the purified enzyme is estimated to be 0.7 units/mg at 37°C; Sulfurisphaera tokodaii [Sakuraba 2008]
- 3.2 µmol/min/mg; Pyrococcus horikoshii [Sakuraba 2002]
- 3.86 µmol/min/mg (substrate: L-aspartate, pH 7.0, 70°C); Thermococcus litoralis [Washio 2018]

Function:
- LASPO displays strong primary and tertiary structure similarity with the flavin containing subunit of the proteins belonging to the succinate dehydrogenase/fumarate reductase family. The similarity extends to the active site residues, with LASPO differing from the other enzymes of the family only for the presence of a conserved glutamate 121, which is substituted by apolar amino acids in the other enzymes; Escherichia coli [Tedeschi 2010]
- full enzyme activity is not required for flg22-induced responses that are NADPH oxidase RBOHD-independent; Arabidopsis thaliana [Macho 2012]
- evolution (NadB has structurally evolved from succinate dehydrogenase/fumarate reductase-type enzymes to gain the new functionality of oxidizing amino acids while retaining the ability to reduce fumarate); Escherichia coli [BRENDA reference 764137]
- malfunction (although the enzyme mutation dramatically affects NADPH oxidase RBOHD function, it does not affect functions carried out by other members of the RBOH family, such as RBOHC and RBOHF); Arabidopsis thaliana [Macho 2012]
- metabolism (the enzyme catalyzes the first irreversible step in the de novo biosynthesis of NAD+); Arabidopsis thaliana [Macho 2012]
- metabolism (the first enzyme in the de novo synthesis of NAD+ in bacteria); Escherichia coli [BRENDA reference 764137]
- physiological function (LASPO is a flavoenzyme catalyzing the first step in the de novo biosynthesis of NAD+. The enzyme oxidizes L-aspartate both under aerobic and anaerobic conditions using oxygen as well as fumarate as electron acceptor); Escherichia coli [Tedeschi 2010]
- physiological function (NadB and NadA (quinolinate synthase) interact with each other. The interaction is not species-specific and both proteins are not tightly bound to one another, indicating a function as a reversible multienzyme complex); Bacillus subtilis [Marinoni 2008]
- physiological function (NadB shows three enzymatic activities: L-aspartate-oxygen oxidoreductase activity, fumarate reductase activity, and L-aspartate-fumarate oxidoreductase activity); Bacillus subtilis [Marinoni 2008]
- physiological function (the enzyme is required for the reactive oxygen species burst mediated by the NADPH oxidase RBOHD triggered by the perception of several unrelated pathogen-associated molecular patterns. The enzyme is also required for RBOHD-dependent stomatal closure. The enzyme is required for stomatal immunity against the bacterium Pseudomonas syringa); Arabidopsis thaliana [Macho 2012]
- physiological function the enzyme catalyzes a key metabolic step for the production of the nucleotide cofactor NAD+; Arabidopsis thaliana [Hao 2018]

Localisation:
- chloroplast; Arabidopsis thaliana [Katoh 2006, Macho 2012]

Source tissue:
- callus; Gossypium hirsutum [Hosokawa 1983]
- seedling; Arabidopsis thaliana [Katoh 2006]

Variants:
- T-DNA-based disruption of the L-Asp oxidase gene is embryo lethal; Arabidopsis thaliana [Katoh 2006]
- mutant reduces affinity to FAD; Escherichia coli [Mortarino 1996]
- E121A (site-directed mutagenesis, the mutant shows reduced activity compared to the wild-type enzyme, catalytically inactive against either 3-OH-erythro- or 3-OH-threo-L-aspartate, but is active with N-acetyl- and N-formyl-L-aspartate); Escherichia coli [Tedeschi 2010]
- E121D (site-directed mutagenesis, the mutant shows highly reduced activity compared to the wild-type enzyme, catalytically inactive against either 3-OH-erythro- or 3-OH-threo-L-aspartate); Escherichia coli [Tedeschi 2010]
- E121K (site-directed mutagenesis, the mutant shows highly reduced activity compared to the wild-type enzyme, catalytically inactive against either 3-OH-erythro- or 3-OH-threo-L-aspartate); Escherichia coli [Tedeschi 2010]
- E121Q (site-directed mutagenesis, the mutant shows reduced activity compared to the wild-type enzyme, catalytically inactive against either 3-OH-erythro- or 3-OH-threo-L-aspartate); Escherichia coli [Tedeschi 2010]
- H244A (binds substrate analogues with higher dissociation constants and presents lower kcat/Km values in the reduction of fumarate); Escherichia coli [Tedeschi 2001]
- H244A (the mutant shows reduced catalytic efficiency compared to the wild type enzyme); Pseudomonas putida [Leese 2013]
- H244S (binds substrate analogues with higher dissociation constants and presents lower kcat/Km values in the reduction of fumarate); Escherichia coli [Tedeschi 2001]
- H351A (binds substrate analogues with higher dissociation constants and presents lower kcat/Km values in the reduction of fumarate); Escherichia coli [Tedeschi 2001]
- H351A (inactive); Pseudomonas putida [Leese 2013]
- H351S (binds substrate analogues with higher dissociation constants and presents lower kcat/Km values in the reduction of fumarate); Escherichia coli [Tedeschi 2001]
- Q242A (the mutant shows reduced catalytic efficiency compared to the wild type enzyme); Pseudomonas putida [Leese 2013]
- R290A (the mutant shows reduced catalytic efficiency compared to the wild type enzyme); Pseudomonas putida [Leese 2013]
- R386A (inactive); Pseudomonas putida [Leese 2013]
- R386L (binds substrate analogues with higher dissociation constants and presens lower kcat/Km values in the reduction of fumarate); Escherichia coli [Tedeschi 2001]
- S389A (the mutant shows reduced catalytic efficiency compared to the wild type enzyme); Pseudomonas putida [Leese 2013]
- T259A (inactive); Pseudomonas putida [Leese 2013]

Subunits:
- three dimensional structure of holo-wild-type-LASPO, modelling, overview; Escherichia coli [Tedeschi 2010]
- x * 536467, calculated from sequence; Sulfurisphaera tokodaii [Bifulco 2013]
- x * 59900, calculated from amino acid sequence; Pseudomonas putida [Leese 2013]
- x * 60000, SDS-PAGE; Pseudomonas putida [Leese 2013]
- dimer (gel filtration, 2 * 55000 Da, dimer in the absence of NaCl); Bacillus subtilis [Marinoni 2008]
- homodimer; Arabidopsis thaliana [Hao 2018]
- homotrimer (3 * 52000, SDS-PAGE); Thermococcus litoralis [Washio 2018]
- monomer (1 * 47000, gel filtration); Sulfurisphaera tokodaii [Sakuraba 2008]
- monomer (1 * 53647, calculated from amino acid sequence); Sulfurisphaera tokodaii [Bifulco 2013]
- monomer (1 * 60000, SDS-PAGE); Escherichia coli [Seifert 1990]
- monomer (gel filtration, monomer in the presence of 150 mM NaCl); Bacillus subtilis [Marinoni 2008]
- trimer (3 * 51000, SDS-PAGE); Pyrococcus horikoshii [Sakuraba 2002]

Molecular weight:
- 115000 Da (dimer, gel filtration); Bacillus subtilis [Marinoni 2008]
- 127000 native gel electrophoresis; Arabidopsis thaliana [Hao 2018]
- 140000 Da (gel filtration); Thermococcus litoralis [Washio 2018]
- 151000 Da (gel filtration); Pyrococcus horikoshii [Sakuraba 2002]
- 47000 Da (gel filtration); Sulfurisphaera tokodaii [Sakuraba 2008]
- 51000 Da (3 * 51000, SDS-PAGE); Pyrococcus horikoshii [Sakuraba 2002]
- 51000 Da (gel filtration); Sulfurisphaera tokodaii [Bifulco 2013]
- 52000 Da (recombinant enzyme, SDS-PAGE); Sulfurisphaera tokodaii [Sakuraba 2008]
- 52580 Da (calculated from the amino acid sequence); Sulfurisphaera tokodaii [Sakuraba 2008]
- 536467 Da (x * 536467, calculated from sequence); Sulfurisphaera tokodaii [Bifulco 2013]
- 53647 Da (1 * 53647, calculated from amino acid sequence); Sulfurisphaera tokodaii [Bifulco 2013]
- 55000 Da (monomer, gel filtration); Bacillus subtilis [Marinoni 2008]
- 59900 Da (x * 59900, calculated from amino acid sequence); Pseudomonas putida [Leese 2013]
- 60000 Da (1 * 60000, SDS-PAGE); Escherichia coli [Seifert 1990]
- 60000 Da (x * 60000, SDS-PAGE); Pseudomonas putida [Leese 2013]
- 60280 Da (sequence analysis); Escherichia coli [Flachmann 1988]
- 63000 SDS-PAGE; Arabidopsis thaliana [Hao 2018]
- 83000 Da (gel filtration); Gossypium hirsutum [Hosokawa 1983]

Enzyme: EC 1.4.3.16: L-aspartate oxidase.
Synonyms: AO, FIN4, L-Asp oxidase, L-aspartate oxidase, LAO, LASPO, More, nadB, oxidase, L-aspartate, StLASPO
BRENDA pathways: NAD metabolism
KEGG pathways: Alanine, aspartate and glutamate metabolism; Nicotinate and nicotinamide metabolism
MetaCyc pathways: NAD de novo biosynthesis I; NAD de novo biosynthesis IV (anaerobic); nicotine biosynthesis; superpathway of nicotine biosynthesis
Protein:
- Escherichia coli, Gossypium hirsutum, Arabidopsis thaliana, Sulfurisphaera tokodaii, Pseudomonas putida, Escherichia coli K12 [Seifert 1990, Flachmann 1988, Hosokawa 1983, Nasu 1982, Mortarino 1996, Messner 2002, Katoh 2006, Sakuraba 2008, Tedeschi 2010, Leese 2013, BRENDA reference 764137, Zhu 2021, Hao 2018]
- OT-3; Pyrococcus horikoshii, Pyrococcus horikoshii OT-3 [Sakuraba 2002]
- actually glutamic oxaloacetic transaminase; Gossypium hirsutum [Wilder 1984]
- ecotype Col-0; Arabidopsis thaliana [Macho 2012]
- fumarate reductase in anaerobic conditions; Escherichia coli [Tedeschi 1996, Tedeschi 2001]
- nadB (P10902); Escherichia coli [Bossi 2002]
- nadB (P38032); Bacillus subtilis [Marinoni 2008]
- nadB (Q972D2); Sulfurisphaera tokodaii [D'Arrigo 2015, Armenia 2017]
- nadB (Q972D2) (synthetic construct); Sulfurisphaera tokodaii [Bifulco 2013]
- OCC_06611 (H3ZLZ5); Thermococcus litoralis, Thermococcus litoralis DSM 5473 [Washio 2018]

References:
[Seifert 1990] Seifert, J.; Kunz, N.; Flachmann, R.; Laufer, A.; Jany, K.D.; Gassen, H.G. Expression of the E. coli nadB gene and characterization of the gene product L-aspartate oxidase (1990), Biol. Chem. Hoppe-Seyler, 371, 239-248.
[Flachmann 1988] Flachmann, R.; Kunz, N.; Seifert, J.; Gutlich, M.; Wientjes, F.J.; Lไufer, A.; Gassen, H.G. Molecular biology of pyridine nucleotide biosynthesis in Escherichia coli. Cloning and characterization of quinolinate synthesis genes nadA and nadB (1988), Eur. J. Biochem., 175, 221-229.
[Hosokawa 1983] Hosokawa, Y.; Mitchell, E.; Gholson, R.K. Higher plants contain L-asparate oxidase, the first enzyme of the Escherichia coli quinolinate synthetase system (1983), Biochem. Biophys. Res. Commun., 111, 188-193.
[Wilder 1984] Wilder, J.P.; Sae-Lee, J.A.; Mitchell, E.D.; Gholson, R.K. The L-aspartate oxidase reported to be present in higher plants is actually glutamic oxaloacetic transaminase (1984), Biochem. Biophys. Res. Commun., 123, 836-841.
[Nasu 1982] Nasu, S.; Wicks, F.D.; Gholson, R.K. L-Aspartate oxidase, a newly discovered enzyme of Escherichia coli, is the B protein of quinolinate synthetase (1982), J. Biol. Chem., 257, 626-632.
[Tedeschi 1996] Tedeschi, G.; Negri, A.; Mortarino, M.; Ceciliani, F.; Simonic, T.; Faotto, L.; Ronchi, S. L-Aspartate oxidase from Escherichia coli. II. Interaction with C4 dicarboxylic acids and identification of a novel L-aspartate:fumarate oxidoreductase activity (1996), Eur. J. Biochem., 239, 427-433.
[Tedeschi 2001] Tedeschi, G.; Ronchi, S.; Simonic, T.; Treu, C.; Mattevi, A.; Negri, A. Probing the active site of L-aspartate oxidase by site-directed mutagenesis: Role of basic residues in fumarate reduction (2001), Biochemistry, 40, 4738-4744.
[Bossi 2002] Bossi, R.T.; Negri, A.; Tedeschi, G.; Mettevi, A. Structure of FAD-bound L-aspartate oxidase: Insight into substrate specificity and catalysis (2002), Biochemistry, 41, 3018-3024.
[Mortarino 1996] Mortarino, M.; Negri, A.; Tedeschi, G.; Simonic, T.; Duga, S.; Gassen, H.G.; Ronchi, S. L-aspartate oxidase from Escherichia coli. I. Characterization of coenzyme binding and product inhibition (1996), Eur. J. Biochem., 239, 418-426.
[Sakuraba 2002] Sakuraba, H.; Satomura, T.; Kawakami, R.; Yamamoto, S.; Kawarabayasi, Y.; Kikuchi, H.; Ohshima, T. L-Aspartate oxidase is present in the anaerobic hyperthermophilic archaeon Pyrococcus horikoshii OT-3: characteristics and role in the de novo biosynthesis of nicotinamide adenine dinucleotide proposed by genome sequencing (2002), Extremophiles, 6, 275-281.
[Messner 2002] Messner, K.R.; Imlay, J.A. Mechanism of superoxide and hydrogen peroxide formation by fumarate reductase, succinate dehydrogenase, and aspartate oxidase (2002), J. Biol. Chem., 277, 42563-42571.
[Katoh 2006] Katoh, A.; Uenohara, K.; Akita, M.; Hashimoto, T. Early steps in the biosynthesis of NAD in Arabidopsis start with aspartate and occur in the plastid (2006), Plant Physiol., 141, 851-857.
[Sakuraba 2008] Sakuraba, H.; Yoneda, K.; Asai, I.; Tsuge, H.; Katunuma, N.; Ohshima, T. Structure of L-aspartate oxidase from the hyperthermophilic archaeon Sulfolobus tokodaii (2008), Biochim. Biophys. Acta, 1784, 563-571.
[Marinoni 2008] Marinoni, I.; Nonnis, S.; Monteferrante, C.; Heathcote, P.; Haertig, E.; Boettger, L.H.; Trautwein, A.X.; Negri, A.; Albertini, A.M.; Tedeschi, G. Characterization of L-aspartate oxidase and quinolinate synthase from Bacillus subtilis (2008), FEBS J., 275, 5090-5107.
[Tedeschi 2010] Tedeschi, G.; Nonnis, S.; Strumbo, B.; Cruciani, G.; Carosati, E.; Negri, A. On the catalytic role of the active site residue E121 of E. coli L-aspartate oxidase (2010), Biochimie, 92, 1335-1342.
[Bifulco 2013] Bifulco, D.; Pollegioni, L.; Tessaro, D.; Servi, S.; Molla, G. A thermostable L-aspartate oxidase: a new tool for biotechnological applications (2013), Appl. Microbiol. Biotechnol., 97, 7285-7295.
[Leese 2013] Leese, C.; Fotheringham, I.; Escalettes, F.; Speight, R.; Grogan, G. Cloning, expression, characterisation and mutational analysis of L-aspartate oxidase from Pseudomonas putida (2013), J. Mol. Catal. B, 85-86, 17-22.
[Macho 2012] Macho, A.; Boutrot, F.; Rathjen, J.; Zipfel, C. Aspartate oxidase plays an important role in Arabidopsis stomatal immunity (2012), Plant Physiol., 159, 1845-1856.
[D'Arrigo 2015] D'Arrigo, P.; Allegretti, C.; Fiorati, A.; Piubelli, L.; Rosini, E.; Tessaro, D.; Valentino, M.; Pollegioni, L. Immobilization of L-aspartate oxidase from Sulfolobus tokodaii as a biocatalyst for resolution of aspartate solutions (2015), Catal. Sci. Technol., 5, 1106-1114 .
[Armenia 2017] Armenia, I.; Balzaretti, R.; Pirrone, C.; Allegretti, C.; DArrigo, P.; Valentino, M.; Gornati, R.; Bernardini, G.; Pollegioni, L. L-aspartate oxidase magnetic nanoparticles synthesis, characterization and L-aspartate bioconversion (2017), RSC Adv., 7, 21136-21143 .
[BRENDA reference 764137] BRENDA reference 764137 
[Washio 2018] Washio, T.; Oikawa, T. Thermostable and highly specific L-aspartate oxidase from Thermococcus litoralis DSM 5473 cloning, overexpression, and enzymological properties (2018), Extremophiles, 22, 59-71 .
[Zhu 2021] Zhu, F.; Pena, M.; Bennett, G.N. Metabolic engineering of Escherichia coli for quinolinic acid production by assembling L-aspartate oxidase and quinolinate synthase as an enzyme complex (2021), Metab. Eng., 67, 164-172 .
[Hao 2018] Hao, J.; Petriacq, P.; de Bont, L.; Hodges, M.; Gakiere, B. Characterization of L-aspartate oxidase from Arabidopsis thaliana (2018), Plant Sci., 271, 133-142 .